Proclavaminate (cpd04061) in ModelSEED biochemistry

formula C8H14N2O4, charge 0, mass 202.0; SMILES [NH3+]CC[C@@H](O)[C@@H](C(=O)[O-])N1CCC1=O; InChIKey NMCINKPVAOXDJH-VDTYLAMSSA-N

Synonyms: (2S,3R)-5-azaniumyl-3-hydroxy-2-(2-oxoazetidin-1-yl)pentanoate; 5-azaniumyl-2,4,5-trideoxy-2-(2-oxoazetidin-1-yl)-D-threo-pentonate; Proclavaminic acid

KEGG C06658; MetaCyc PROCLAVAMINATE; ChEBI 57302

Formed in:
- H2O + Amidinoproclavaminate => Urea + Proclavaminate (rxn03658, EC 3.5.3.22)
Consumed in:
- O2 + 2-Oxoglutarate + Proclavaminate => H2O + CO2 + Succinate + Dihydroclavaminate (rxn03765, EC 1.14.11.21)